# 7-chloro-L-tryptophan:FADH2 oxidoreductase (6-halogenating)
KEGG reaction R12034

## Equation
7-Chloro-L-tryptophan + FADH2 + Cl- + Oxygen + H+ <=> 6,7-Dichloro-L-tryptophan + FAD + 2 H2O

## Compounds
H2O (C00001, H2O)
Oxygen (C00007, O2)
FAD (C00016, C27H33N9O15P2)
H+ (C00080, H)
Cl- (C00698, Cl)
FADH2 (C01352, C27H35N9O15P2)
7-Chloro-L-tryptophan (C19687, C11H11ClN2O2)
6,7-Dichloro-L-tryptophan (C21868, C11H10Cl2N2O2)

## Substrate-product pairs
7-Chloro-L-tryptophan / 6,7-Dichloro-L-tryptophan (RC00949)

## Enzymes
7-chloro-L-tryptophan 6-halogenase (EC 1.14.19.60)

## Cross-references
RHEA: 55907
